Reaction: Diacylglycerol(plasmodium,C18:2,C18:2) + phosphocholine = Phosphatidyl choline(plasmodium,C18:2,C18:2) + H2O
Not balanced or not checked.
Compounds:
- Diacylglycerol(plasmodium,C18:2,C18:2) (MNXM1092781; biggM:dag_pf_18_2_18_2)
- phosphocholine (MNXM229; chebi:295975), C5H13NO4P, charge -1, SMILES C[N+](C)(C)CCOP(=O)([O-])[O-]
- Phosphatidyl choline(plasmodium,C18:2,C18:2) (MNXM1093832; biggM:pchol_pf_18_2_18_2)
- H2O (WATER; mnx:WATER), H2O, charge 0, SMILES [H]O[H]

The same reaction in each source database:
- BiGG: H+ + Choline phosphate C5H13NO4P + Diacylglycerol(plasmodium,C18:2,C18:2) = H2O H2O + Phosphatidyl choline(plasmodium,C18:2,C18:2)

Names: Phosphatidyl cholinephospho lipaseC(C18:2,C18:2)

Source identifiers: BiGG PCPLC_18_2_18_2
MetaNetX MNXR160434
